Muscle cell-specific SWI/SNF ARID1B variant
Type: complex
Organism: Homo sapiens
Identifier: SIGNOR-C482
Members: ACTL6A, SMARCA2, ACTB, SMARCB1, SMARCD3, ARID1B, SMARCC2, DPF3, SMARCC1, SMARCD2, SMARCE1, SMARCD1

Curated causal relations that act on it:
1. ACTB (Actin, cytoplasmic 1) is a component of Muscle cell-specific SWI/SNF ARID1B variant (complex).
  Evidence (PMID 11073988; Homo sapiens, muscle): The SWI/SNF family of chromatin-remodeling complexes facilitates gene activation by assisting transcription machinery to gain access to targets in chromatin. Our data suggest that BAF250 confers specificity to the human BAF complex and may recruit the complex to its targets through either protein-DNA or protein-protein interactions.
2. ACTL6A (Actin-like protein 6A) is a component of Muscle cell-specific SWI/SNF ARID1B variant (complex).
  Evidence (PMID 11073988; Homo sapiens, muscle): The SWI/SNF family of chromatin-remodeling complexes facilitates gene activation by assisting transcription machinery to gain access to targets in chromatin. Our data suggest that BAF250 confers specificity to the human BAF complex and may recruit the complex to its targets through either protein-DNA or protein-protein interactions.
3. ARID1B (AT-rich interactive domain-containing protein 1B) is a component of Muscle cell-specific SWI/SNF ARID1B variant (complex).
  Evidence (PMID 11073988; Homo sapiens, muscle): The SWI/SNF family of chromatin-remodeling complexes facilitates gene activation by assisting transcription machinery to gain access to targets in chromatin. Our data suggest that BAF250 confers specificity to the human BAF complex and may recruit the complex to its targets through either protein-DNA or protein-protein interactions.
4. DPF3 (Zinc finger protein DPF3) is a component of Muscle cell-specific SWI/SNF ARID1B variant (complex).
  Evidence (PMID 11073988; Homo sapiens, muscle): The SWI/SNF family of chromatin-remodeling complexes facilitates gene activation by assisting transcription machinery to gain access to targets in chromatin. Our data suggest that BAF250 confers specificity to the human BAF complex and may recruit the complex to its targets through either protein-DNA or protein-protein interactions.
5. SMARCA2 (SWI/SNF-related matrix-associated actin-dependent regulator of chromatin subfamily A member 2) is a component of Muscle cell-specific SWI/SNF ARID1B variant (complex).
  Evidence (PMID 11073988; Homo sapiens, muscle): The SWI/SNF family of chromatin-remodeling complexes facilitates gene activation by assisting transcription machinery to gain access to targets in chromatin. Our data suggest that BAF250 confers specificity to the human BAF complex and may recruit the complex to its targets through either protein-DNA or protein-protein interactions.
6. SMARCB1 (SWI/SNF-related matrix-associated actin-dependent regulator of chromatin subfamily B member 1) is a component of Muscle cell-specific SWI/SNF ARID1B variant (complex).
  Evidence (PMID 11073988; Homo sapiens, muscle): The SWI/SNF family of chromatin-remodeling complexes facilitates gene activation by assisting transcription machinery to gain access to targets in chromatin. Our data suggest that BAF250 confers specificity to the human BAF complex and may recruit the complex to its targets through either protein-DNA or protein-protein interactions.
7. SMARCC1 (SWI/SNF complex subunit SMARCC1) is a component of Muscle cell-specific SWI/SNF ARID1B variant (complex).
  Evidence (PMID 11073988; Homo sapiens, muscle): The SWI/SNF family of chromatin-remodeling complexes facilitates gene activation by assisting transcription machinery to gain access to targets in chromatin. Our data suggest that BAF250 confers specificity to the human BAF complex and may recruit the complex to its targets through either protein-DNA or protein-protein interactions.
8. SMARCC2 (SWI/SNF complex subunit SMARCC2) is a component of Muscle cell-specific SWI/SNF ARID1B variant (complex).
  Evidence (PMID 11073988; Homo sapiens, muscle): The SWI/SNF family of chromatin-remodeling complexes facilitates gene activation by assisting transcription machinery to gain access to targets in chromatin. Our data suggest that BAF250 confers specificity to the human BAF complex and may recruit the complex to its targets through either protein-DNA or protein-protein interactions.
9. SMARCD1 (SWI/SNF-related matrix-associated actin-dependent regulator of chromatin subfamily D member 1) is a component of Muscle cell-specific SWI/SNF ARID1B variant (complex).
  Evidence (PMID 11073988; Homo sapiens, muscle): The SWI/SNF family of chromatin-remodeling complexes facilitates gene activation by assisting transcription machinery to gain access to targets in chromatin. Our data suggest that BAF250 confers specificity to the human BAF complex and may recruit the complex to its targets through either protein-DNA or protein-protein interactions.
10. SMARCD2 (SWI/SNF-related matrix-associated actin-dependent regulator of chromatin subfamily D member 2) is a component of Muscle cell-specific SWI/SNF ARID1B variant (complex).
  Evidence (PMID 11073988; Homo sapiens, muscle): The SWI/SNF family of chromatin-remodeling complexes facilitates gene activation by assisting transcription machinery to gain access to targets in chromatin. Our data suggest that BAF250 confers specificity to the human BAF complex and may recruit the complex to its targets through either protein-DNA or protein-protein interactions.
11. SMARCD3 (SWI/SNF-related matrix-associated actin-dependent regulator of chromatin subfamily D member 3) is a component of Muscle cell-specific SWI/SNF ARID1B variant (complex).
  Evidence (PMID 11073988; Homo sapiens, muscle): The SWI/SNF family of chromatin-remodeling complexes facilitates gene activation by assisting transcription machinery to gain access to targets in chromatin. Our data suggest that BAF250 confers specificity to the human BAF complex and may recruit the complex to its targets through either protein-DNA or protein-protein interactions.
12. SMARCE1 (SWI/SNF-related matrix-associated actin-dependent regulator of chromatin subfamily E member 1) is a component of Muscle cell-specific SWI/SNF ARID1B variant (complex).
  Evidence (PMID 11073988; Homo sapiens, muscle): The SWI/SNF family of chromatin-remodeling complexes facilitates gene activation by assisting transcription machinery to gain access to targets in chromatin. Our data suggest that BAF250 confers specificity to the human BAF complex and may recruit the complex to its targets through either protein-DNA or protein-protein interactions.